An enzyme

[Reaction]
  UDP-alpha-D-galactose + UDP-N-acetyl-alpha-D-glucosamine = UMP + UDP-N-acetyl-6-(alpha-D-galactose-1-phospho)-alpha-D-glucosamine

[Reactions in KEGG]
  UDP-alpha-D-galactose + UDP-N-acetyl-alpha-D-glucosamine <=> UMP + UDP-N-acetyl-6-(alpha-D-galactose-1-phospho)-alpha-D-glucosamine (R00504)

[Substrates]
  UDP-alpha-D-galactose; UDP-N-acetyl-alpha-D-glucosamine

[Products]
  UMP; UDP-N-acetyl-6-(alpha-D-galactose-1-phospho)-alpha-D-glucosamine

The enzyme described above: UDP-galactose---UDP-N-acetylglucosamine galactose phosphotransferase
EC 2.7.8.18
Class: Transferases > Transferring phosphorus-containing groups > Transferases for other substituted phosphate groups
Systematic name: UDP-alpha-D-galactose:UDP-N-acetyl-alpha-D-glucosamine galactose phosphotransferase
Also called: uridine diphosphogalactose-uridine diphosphoacetylglucosamine galactose-1-phosphotransferase; galactose-1-phosphotransferase; galactosyl phosphotransferase; UDP-galactose:UDP-N-acetyl-D-glucosamine galactose phosphotransferase

[Comment]
  N-Acetylglucosamine end-groups in glycoproteins can also act as acceptors.

[History]
  EC 2.7.8.18 created 1986

[References]
  Nakanishi Y et al. Enzymatic transfer of galactosyl phosphate from UDP-galactose to UDP-N-acetylglucosamine. FEBS Lett 151:15-8 (1983) PMID:6130977
